iEC1356_Bl21DE3: Transport, Inner Membrane (part 2 of 2)
Organism: Escherichia coli BL21(DE3)
328 reactions and 249 genes.
The model file names no subsystems; reactions are grouped by the subsystem or pathway that their identifiers have in BiGG, VMH, KEGG or MetaCyc, so a group may be only a fragment of its pathway.

- L-alanine-L-glutamate [periplasm] + H+ [periplasm] => L-alanine-L-glutamate [cytosol] + H+ [cytosol]. L-alanyl-L-glutamate transport in via proton symport (periplasm), encoded by ECD_RS08420 or ECD_RS17460 or ECD_RS21070 or ECD_RS03435.
- ATP [cytosol] + H2O [cytosol] + L-Leucine [periplasm] => ADP [cytosol] + H+ [cytosol] + L-Leucine [cytosol] + Phosphate [cytosol]. L-leucine transport via ABC system (periplasm), encoded by (livF and livG and ECD_RS17250 and ECD_RS17270 and livM) or (livF and livG and ECD_RS17250 and ECD_RS17255 and livM).
- D-Gluconate [periplasm] + H+ [periplasm] <=> D-Gluconate [cytosol] + H+ [cytosol]. D-gluconate transport via proton symport, reversible (periplasm), encoded by ECD_RS22090 or ECD_RS17150 or ECD_RS17045 or ECD_RS21750.
- D-Glucose [periplasm] + Phosphoenolpyruvate [cytosol] => D-Glucose 6-phosphate [cytosol] + Pyruvate [cytosol]. D-glucose transport via PEP:Pyr PTS (periplasm), encoded by (ECD_RS12045 and ECD_RS08345 and ECD_RS12035 and ECD_RS12040) or (ECD_RS12045 and ECD_RS05845 and ECD_RS12035 and ECD_RS12040) or (ECD_RS09390 and ECD_RS09395 and ECD_RS09400 and ECD_RS12035 and ECD_RS12040).
- H+ [periplasm] + Lipoate [periplasm] => H+ [cytosol] + Lipoate [cytosol]. Lipoate transport via proton symport (periplasm), no gene assigned.
- ATP [cytosol] + H2O [cytosol] + Maltohexaose [periplasm] => ADP [cytosol] + H+ [cytosol] + Maltohexaose [cytosol] + Phosphate [cytosol]. Maltohexaose transport via ABC system (periplasm), encoded by ECD_RS20550 and ECD_RS20545 and malG and ECD_RS20560.
- ATP [cytosol] + H2O [cytosol] + Maltopentaose [periplasm] => ADP [cytosol] + H+ [cytosol] + Maltopentaose [cytosol] + Phosphate [cytosol]. Maltopentaose transport via ABC system (periplasm), encoded by ECD_RS20550 and ECD_RS20545 and malG and ECD_RS20560.
- ATP [cytosol] + H2O [cytosol] + Maltotriose [periplasm] => ADP [cytosol] + H+ [cytosol] + Maltotriose [cytosol] + Phosphate [cytosol]. Maltotriose transport via ABC system (periplasm) (EC 3.6.3), encoded by ECD_RS20550 and ECD_RS20545 and malG and ECD_RS20560.
- ATP [cytosol] + H2O [cytosol] + Maltotetraose [periplasm] => ADP [cytosol] + H+ [cytosol] + Maltotetraose [cytosol] + Phosphate [cytosol]. Maltotetraose transport via ABC system (periplasm) (EC 3.6.3), encoded by ECD_RS20550 and ECD_RS20545 and malG and ECD_RS20560.
- ATP [cytosol] + H2O [cytosol] + Maltose [periplasm] => ADP [cytosol] + H+ [cytosol] + Maltose [cytosol] + Phosphate [cytosol]. Maltose transport via ABC system (periplasm) (EC 3.6.3.19), encoded by ECD_RS20550 and ECD_RS20545 and malG and ECD_RS20560.
- D-Mannose [periplasm] + Phosphoenolpyruvate [cytosol] => D-Mannose 6-phosphate [cytosol] + Pyruvate [cytosol]. D-mannose transport via PEP:Pyr PTS (periplasm), encoded by ECD_RS09390 and ECD_RS09395 and ECD_RS09400 and ECD_RS12035 and ECD_RS12040.
- 2 H+ [periplasm] + D-Malate [periplasm] => 2 H+ [cytosol] + D-Malate [cytosol]. D-Malate transport via proton symport (2 H) (periplasm), encoded by ECD_RS17635.
- D-Mannose 6-phosphate [periplasm] + 2 Phosphate [cytosol] => D-Mannose 6-phosphate [cytosol] + 2 Phosphate [periplasm]. Mannose-6-phosphate transport via phosphate antiport (periplasm), encoded by ECD_RS18525.
- ATP [cytosol] + L-Glutamine [periplasm] + H2O [cytosol] => ADP [cytosol] + L-Glutamine [cytosol] + H+ [cytosol] + Phosphate [cytosol]. L-glutamine transport via ABC system (periplasm) (EC 3.6.3.21), encoded by ECD_RS04190 and ECD_RS04185 and glnQ.
- Maltose [periplasm] + Phosphoenolpyruvate [cytosol] => Maltose 6'-phosphate [cytosol] + Pyruvate [cytosol]. Maltose transport via PEP:Pyr PTS (periplasm), encoded by ECD_RS12045 and ECD_RS08345 and ECD_RS12035 and ECD_RS12040.
- 2(alpha-D-Mannosyl)-D-glycerate [periplasm] + Phosphoenolpyruvate [cytosol] => 2(alpha-D-Mannosyl-6-phosphate)-D-glycerate [cytosol] + Pyruvate [cytosol]. 2-O-alpha-mannosyl-D-glycerate transport via PEP:Pyr PTS (periplasm), encoded by ECD_RS03550 and ECD_RS12035 and ECD_RS12040.
- H+ [periplasm] + L-Lyxose [periplasm] => H+ [cytosol] + L-Lyxose [cytosol]. L-Lyxose transport via proton symport (periplasm), encoded by ECD_RS19880.
- Methanol [periplasm] <=> Methanol [cytosol]. Methanol reversible transport via diffusion (periplasm), spontaneous (no gene).
- ATP [cytosol] + H2O [cytosol] + L-Methionine Sulfoxide [periplasm] => ADP [cytosol] + H+ [cytosol] + L-Methionine Sulfoxide [cytosol] + Phosphate [cytosol]. L-methionine S-oxide transport via ABC system (periplasm), no gene assigned.
- ATP [cytosol] + H2O [cytosol] + L-methionine-R-sulfoxide [periplasm] => ADP [cytosol] + H+ [cytosol] + L-methionine-R-sulfoxide [cytosol] + Phosphate [cytosol]. L-methionine R-oxide transport via ABC system (periplasm), no gene assigned.
- Nicotinate [periplasm] => Nicotinate [cytosol]. Nicotinic acid uptake (periplasm), no gene assigned.
- H2O [cytosol] + NMN [periplasm] => H+ [cytosol] + Nicotinamide [cytosol] + Alpha-D-Ribose 5-phosphate [cytosol]. NMN transport via NMN glycohydrolase (periplasm) (EC 3.2.2.14), no gene assigned.
- H+ [periplasm] + Manganese [periplasm] => H+ [cytosol] + Manganese [cytosol]. Manganese (Mn+2) transport in via proton symport (periplasm), encoded by ECD_RS11935.
- NMN [periplasm] => NMN [cytosol]. NMN permease (periplasm), encoded by ECD_RS03660.
- ATP [cytosol] + H2O [cytosol] + D-Methionine [periplasm] => ADP [cytosol] + H+ [cytosol] + D-Methionine [cytosol] + Phosphate [cytosol]. D-methionine transport via ABC system (periplasm), encoded by ECD_RS01020 and ECD_RS01025 and metQ.
- ATP [cytosol] + H2O [cytosol] + L-Methionine [periplasm] => ADP [cytosol] + H+ [cytosol] + L-Methionine [cytosol] + Phosphate [cytosol]. L-methionine transport via ABC system (periplasm), encoded by ECD_RS01020 and ECD_RS01025 and metQ.
- D-Mannitol [periplasm] + Phosphoenolpyruvate [cytosol] => D-Mannitol 1-phosphate [cytosol] + Pyruvate [cytosol]. Mannitol transport via PEP:Pyr PTS (periplasm), encoded by ECD_RS18060 and ECD_RS12035 and ECD_RS12040.
- ATP [cytosol] + H2O [cytosol] + Methanesulfonate [periplasm] => ADP [cytosol] + H+ [cytosol] + Methanesulfonate [cytosol] + Phosphate [cytosol]. Methanesulfonate transport via ABC system (periplasm), encoded by ECD_RS04990 and ECD_RS04975 and ssuC.
- ATP [cytosol] + H2O [cytosol] + Phosphatidylglycerol (didodecanoyl, n-C12:0) [cytosol] => ADP [cytosol] + H+ [cytosol] + Phosphatidylglycerol (didodecanoyl, n-C12:0) [periplasm] + Phosphate [cytosol]. Phosphatidylglycerol transport via ABC system (n-C12:0, periplasm), encoded by ECD_RS04875.
- H+ [periplasm] + Phenylacetaldehyde [periplasm] <=> H+ [cytosol] + Phenylacetaldehyde [cytosol]. Phenylacetaldehyde reversible transport via proton symport (periplasm), no gene assigned.
- ATP [cytosol] + H2O [cytosol] + Phosphatidylglycerol (ditetradecanoyl, n-C14:0) [cytosol] => ADP [cytosol] + H+ [cytosol] + Phosphatidylglycerol (ditetradecanoyl, n-C14:0) [periplasm] + Phosphate [cytosol]. Phosphatidylglycerol transport via ABC system (n-C14:0, periplasm), encoded by ECD_RS04875.
- ATP [cytosol] + H2O [cytosol] + Phosphatidylglycerol (ditetradec-7-enoyl, n-C14:1) [cytosol] => ADP [cytosol] + H+ [cytosol] + Phosphatidylglycerol (ditetradec-7-enoyl, n-C14:1) [periplasm] + Phosphate [cytosol]. Phosphatidylglycerol transport via ABC system (n-C14:1, periplasm), encoded by ECD_RS04875.
- ATP [cytosol] + H2O [cytosol] + Phosphatidylglycerol (dihexadecanoyl, n-C16:0) [cytosol] => ADP [cytosol] + H+ [cytosol] + Phosphatidylglycerol (dihexadecanoyl, n-C16:0) [periplasm] + Phosphate [cytosol]. Phosphatidylglycerol transport via ABC system (n-C16:0, periplasm), encoded by ECD_RS04875.
- ATP [cytosol] + H2O [cytosol] + Phosphatidylglycerol (dihexadec-9-enoyl, n-C16:1) [cytosol] => ADP [cytosol] + H+ [cytosol] + Phosphatidylglycerol (dihexadec-9-enoyl, n-C16:1) [periplasm] + Phosphate [cytosol]. Phosphatidylglycerol transport via ABC system (n-C16:1, periplasm), encoded by ECD_RS04875.
- 2 H+ [periplasm] + Orotate [periplasm] => 2 H+ [cytosol] + Orotate [cytosol]. Orotate transport via proton symport (2 H) (periplasm), encoded by ECD_RS17635.
- ATP [cytosol] + H2O [cytosol] + 1,2-didodecanoyl-sn-glycerol 3-phosphate [cytosol] => ADP [cytosol] + H+ [cytosol] + 1,2-didodecanoyl-sn-glycerol 3-phosphate [periplasm] + Phosphate [cytosol]. Phosphatidate transport via ABC system (n-C12:0, periplasm), encoded by ECD_RS04875.
- ATP [cytosol] + H2O [cytosol] + 1,2-ditetradecanoyl-sn-glycerol 3-phosphate [cytosol] => ADP [cytosol] + H+ [cytosol] + 1,2-ditetradecanoyl-sn-glycerol 3-phosphate [periplasm] + Phosphate [cytosol]. Phosphatidate transport via ABC system (n-C14:0, periplasm), encoded by ECD_RS04875.
- ATP [cytosol] + H2O [cytosol] + 1,2-ditetradec-7-enoyl-sn-glycerol 3-phosphate [cytosol] => ADP [cytosol] + H+ [cytosol] + 1,2-ditetradec-7-enoyl-sn-glycerol 3-phosphate [periplasm] + Phosphate [cytosol]. Phosphatidate transport via ABC system (n-C14:1, periplasm), encoded by ECD_RS04875.
- ATP [cytosol] + H2O [cytosol] + 1,2-dihexadecanoyl-sn-glycerol 3-phosphate [cytosol] => ADP [cytosol] + H+ [cytosol] + 1,2-dihexadecanoyl-sn-glycerol 3-phosphate [periplasm] + Phosphate [cytosol]. Phosphatidate transport via ABC system (n-C16:0, periplasm), encoded by ECD_RS04875.
- ATP [cytosol] + H2O [cytosol] + 1,2-dihexadec-9-enoyl-sn-glycerol 3-phosphate [cytosol] => ADP [cytosol] + H+ [cytosol] + 1,2-dihexadec-9-enoyl-sn-glycerol 3-phosphate [periplasm] + Phosphate [cytosol]. Phosphatidate transport via ABC system (n-C16:1, periplasm), encoded by ECD_RS04875.
- ATP [cytosol] + H2O [cytosol] + 1,2-dioctadecanoyl-sn-glycerol 3-phosphate [cytosol] => ADP [cytosol] + H+ [cytosol] + 1,2-dioctadecanoyl-sn-glycerol 3-phosphate [periplasm] + Phosphate [cytosol]. Phosphatidate transport via ABC system (n-C18:0, periplasm), encoded by ECD_RS04875.
- ATP [cytosol] + H2O [cytosol] + 1,2-dioctadec-11-enoyl-sn-glycerol 3-phosphate [cytosol] => ADP [cytosol] + H+ [cytosol] + 1,2-dioctadec-11-enoyl-sn-glycerol 3-phosphate [periplasm] + Phosphate [cytosol]. Phosphatidate transport via ABC system (n-C18:1, periplasm), encoded by ECD_RS04875.
- Propanal [cytosol] <=> Propanal [periplasm]. Propanal transport via channel (periplasm), no gene assigned.
- H+ [periplasm] + L-Phenylalanine [periplasm] <=> H+ [cytosol] + L-Phenylalanine [cytosol]. L-phenylalanine reversible transport via proton symport (periplasm), encoded by ECD_RS07615 or ECD_RS00585 or ECD_RS02720.
- ATP [cytosol] + H2O [cytosol] + L-Prolinylglycine [periplasm] => ADP [cytosol] + H+ [cytosol] + Phosphate [cytosol] + L-Prolinylglycine [cytosol]. L-Prolinylglycine (Pro-Gly) transport via ABC system (periplasm), encoded by ECD_RS17740 and ECD_RS17730 and ECD_RS17725 and ECD_RS17720 and dppF.
- H+ [periplasm] + Psicoselysine [periplasm] => H+ [cytosol] + Psicoselysine [cytosol]. Psicoselysine transport via proton symport (periplasm), encoded by frlA.
- ATP [cytosol] + H2O [cytosol] + L-Proline [periplasm] => ADP [cytosol] + H+ [cytosol] + Phosphate [cytosol] + L-Proline [cytosol]. L-proline transport via ABC system (periplasm), encoded by ECD_RS13195 and ECD_RS13200 and ECD_RS13205.
- H+ [periplasm] + L-Proline [periplasm] <=> H+ [cytosol] + L-Proline [cytosol]. L-proline reversible transport via proton symport (periplasm), encoded by ECD_RS20955.
- ATP [cytosol] + H2O [cytosol] + Protoheme [cytosol] => ADP [cytosol] + H+ [cytosol] + Protoheme [periplasm] + Phosphate [cytosol]. Protoheme transport via ABC system (periplasm) (EC 3.6.3.41), encoded by ECD_RS11045 and ECD_RS11040 and ECD_RS11035 and ECD_RS11030 and ECD_RS11025.
- Sodium [periplasm] + L-Proline [periplasm] => Sodium [cytosol] + L-Proline [cytosol]. Na+/Proline-L symporter (periplasm), encoded by ECD_RS05410.
- Sodium [periplasm] + (R)-Pantothenate [periplasm] => Sodium [cytosol] + (R)-Pantothenate [cytosol]. Pantothenate sodium symporter (periplasm), encoded by ECD_RS16235.
- H+ [periplasm] + Phenylpropanoate [periplasm] <=> H+ [cytosol] + Phenylpropanoate [cytosol]. 3-phenylpropionate transport via proton symport, reversible (periplasm), encoded by ECD_RS12625.
- Sodium [periplasm] + Propionate (n-C3:0) [periplasm] => Sodium [cytosol] + Propionate (n-C3:0) [cytosol]. Na+/Propionate symporter (periplasm), encoded by ECD_RS05410.
- Pyridoxamine [periplasm] => Pyridoxamine [cytosol]. Pyridoxamine import, no gene assigned.
- Pyridoxine [periplasm] => Pyridoxine [cytosol]. Pyridoxine import, no gene assigned.
- Pyridoxal [periplasm] => Pyridoxal [cytosol]. Pyridoxal import, no gene assigned.
- Quinate [periplasm] <=> Quinate [cytosol]. Quinate transport (periplasm), no gene assigned.
- H+ [periplasm] + L-Rhamnose [periplasm] => H+ [cytosol] + L-Rhamnose [cytosol]. L-rhamnose transport via proton symport (periplasm), encoded by ECD_RS19880.
- H+ [periplasm] + Putrescine [periplasm] => H+ [cytosol] + Putrescine [cytosol]. Putrescine transport in via proton symport, encoded by ECD_RS06815 or ECD_RS03330.
- Ornithine [cytosol] + Putrescine [periplasm] <=> Ornithine [periplasm] + Putrescine [cytosol]. Putrescine/ornithine antiporter (periplasm), encoded by ECD_RS03330.
- L-Arginine [periplasm] + Ornithine [cytosol] <=> L-Arginine [cytosol] + Ornithine [periplasm]. Arginine/ornithine antiporter (periplasm), encoded by ECD_RS08265.
- Agmatine [cytosol] + L-Arginine [periplasm] <=> Agmatine [periplasm] + L-Arginine [cytosol]. Arginine/agmatine antiport (periplasm), encoded by ECD_RS20980.
- L-Arginine [cytosol] + H+ [periplasm] => L-Arginine [periplasm] + H+ [cytosol]. L-arginine transport out via proton antiport (cytoplasm to periplasm), encoded by ECD_RS14395.
- L-Arginine [periplasm] + ATP [cytosol] + H2O [cytosol] => ADP [cytosol] + L-Arginine [cytosol] + H+ [cytosol] + Phosphate [cytosol]. L-arginine transport via ABC system (periplasm) (EC 3.6.3.21), encoded by (ECD_RS11590 and ECD_RS11575 and ECD_RS11570 and ECD_RS11580) or (ECD_RS04615 and ECD_RS04600 and artM and ECD_RS04620 and ECD_RS04610).
- ATP [cytosol] + H2O [cytosol] + Ornithine [periplasm] => ADP [cytosol] + H+ [cytosol] + Ornithine [cytosol] + Phosphate [cytosol]. Ornithine transport via ABC system (periplasm) (EC 3.6.3.21), encoded by ECD_RS11590 and ECD_RS11575 and ECD_RS11570 and ECD_RS11580.
- ATP [cytosol] + H2O [cytosol] + Putrescine [periplasm] => ADP [cytosol] + H+ [cytosol] + Phosphate [cytosol] + Putrescine [cytosol]. Putrescine transport via ABC system (periplasm) (EC 3.6.3.31), encoded by (ECD_RS04570 and potG and ECD_RS04580 and ECD_RS04585) or (ECD_RS05980 and ECD_RS05975 and ECD_RS05970 and ECD_RS05965) or (ECD_RS07450 and ECD_RS07455 and ECD_RS07460 and ECD_RS07465).
- ATP [cytosol] + H2O [cytosol] + D-Ribose [periplasm] => ADP [cytosol] + H+ [cytosol] + Phosphate [cytosol] + D-Ribose [cytosol]. D-ribose transport via ABC system (periplasm) (EC 3.6.3.17), encoded by (ECD_RS21585 and ECD_RS21570 and ECD_RS21575 and ECD_RS21580) or (ECD_RS18980 and ECD_RS18990 and ECD_RS18985 and RbsD) or (ECD_RS20840 and ECD_RS20845 and ECD_RS20835).
- ATP [cytosol] + H2O [cytosol] + Sulfoacetate [periplasm] => ADP [cytosol] + H+ [cytosol] + Phosphate [cytosol] + Sulfoacetate [cytosol]. Sulfoacetate transport via ABC system (periplasm), encoded by ECD_RS04990 and ECD_RS04975 and ssuC.
- Phosphoenolpyruvate [cytosol] + Sucrose [periplasm] => Pyruvate [cytosol] + Sucrose 6-phosphate [cytosol]. Sucrose transport via PEP:Pyr  (periplasm), encoded by ECD_RS12045 and ECD_RS12105 and ECD_RS12035 and ECD_RS12040.
- H+ [periplasm] + Shikimate [periplasm] => H+ [cytosol] + Shikimate [cytosol]. Shikimate transport in via proton symport (periplasm), encoded by ECD_RS09975.
- H+ [periplasm] + Thymine [cytosol] => H+ [cytosol] + Thymine [periplasm]. Thymine transport out via proton antiport (periplasm), no gene assigned.
- 3 H+ [periplasm] + D-tartrate [periplasm] => 3 H+ [cytosol] + D-tartrate [cytosol]. D-tartrate transport via proton symport (3 H) (periplasm), encoded by ECD_RS21025.
- H+ [periplasm] + Thymidine [periplasm] => H+ [cytosol] + Thymidine [cytosol]. Thymidine transport in via proton symport (periplasm), encoded by ECD_RS11940 or ECD_RS14600.
- ATP [cytosol] + H2O [cytosol] + Taurine [periplasm] => ADP [cytosol] + H+ [cytosol] + Phosphate [cytosol] + Taurine [cytosol]. Taurine transport via ABC system (periplasm) (EC 3.6.3.36), encoded by ECD_RS01655 and tauB and ECD_RS01665.
- Urea [periplasm] <=> Urea [cytosol]. Urea transport via facilitate diffusion (periplasm), encoded by ECD_RS19985.
- Protein disulfide isomerase II (oxidized) [periplasm] + Fused thiol:disulfide interchange protein (reduced) [cytosol] => Protein disulfide isomerase II (reduced) [periplasm] + Fused thiol:disulfide interchange protein (oxidized) [cytosol]. Thiol:disulfide reductase (DsbC), encoded by ECD_RS14250 and dipZ.
- Fused thiol:disulfide interchange protein (reduced) [cytosol] + Periplasmic disulfide isomerase/thiol-disulphide oxidase (oxidized) [periplasm] => Fused thiol:disulfide interchange protein (oxidized) [cytosol] + Periplasmic disulfide isomerase/thiol-disulphide oxidase (reduced) [periplasm]. Thiol:disulfide reductase (DsbG), encoded by dipZ and ECD_RS02895.
- ATP [cytosol] + H2O [cytosol] + Thiamin [periplasm] => ADP [cytosol] + H+ [cytosol] + Phosphate [cytosol] + Thiamin [cytosol]. Thiamine transport via ABC system (periplasm), encoded by ECD_RS00360 and thiP and ECD_RS00350.
- Phosphoenolpyruvate [cytosol] + D-Sorbitol [periplasm] => Pyruvate [cytosol] + D-Sorbitol 6-phosphate [cytosol]. D-sorbitol transport via PEP:Pyr PTS (periplasm), encoded by ECD_RS12035 and ECD_RS12040 and srlA and ECD_RS13335 and srlE.
- Phosphoenolpyruvate [cytosol] + Trehalose [periplasm] => Pyruvate [cytosol] + Alpha,alpha'-Trehalose 6-phosphate [cytosol]. Trehalose transport via PEP:Pyr PTS (periplasm) (EC 2.7.1.69), encoded by ECD_RS12045 and ECD_RS12035 and ECD_RS12040 and ECD_RS21630.
- H+ [periplasm] + L-Tryptophan [periplasm] <=> H+ [cytosol] + L-Tryptophan [cytosol]. L-tryptophan reversible transport via proton symport (periplasm), encoded by ECD_RS15760 or ECD_RS18765 or ECD_RS07615 or ECD_RS00585.
- Xanthine [periplasm] <=> Xanthine [cytosol]. Xanthine reversible transport (periplasm), no gene assigned.
- H+ [periplasm] + L-Tyrosine [periplasm] <=> H+ [cytosol] + L-Tyrosine [cytosol]. L-tyrosine reversible transport via proton symport (periplasm), encoded by ECD_RS07615 or ECD_RS09860 or ECD_RS00585 or ECD_RS02720.
- H+ [periplasm] + Uracil [periplasm] => H+ [cytosol] + Uracil [cytosol]. Uracil transport in via proton symport (periplasm), encoded by ECD_RS12415.
- H+ [periplasm] + Uracil [periplasm] <=> H+ [cytosol] + Uracil [cytosol]. Uracil transport in via proton symport (periplasm), encoded by ECD_RS05360.
- H+ [periplasm] + Uridine [periplasm] => H+ [cytosol] + Uridine [cytosol]. Uridine transport in via proton symport (periplasm), encoded by ECD_RS11940 or ECD_RS14600.
- ATP [cytosol] + H2O [cytosol] + L-Valine [periplasm] => ADP [cytosol] + H+ [cytosol] + Phosphate [cytosol] + L-Valine [cytosol]. L-valine transport via ABC system (periplasm), encoded by livF and livG and ECD_RS17250 and ECD_RS17270 and livM.
- H+ [periplasm] + L-Valine [periplasm] <=> H+ [cytosol] + L-Valine [cytosol]. L-valine reversible transport via proton symport (periplasm), encoded by ECD_RS01830 or (ECD_RS13220 and ECD_RS13215).
- H+ [periplasm] + L-Serine [periplasm] <=> H+ [cytosol] + L-Serine [cytosol]. L-serine reversible transport via proton symport (periplasm), encoded by ECD_RS13775 or ECD_RS15535.
- Sodium [periplasm] + L-Serine [periplasm] => Sodium [cytosol] + L-Serine [cytosol]. L-serine via sodium symport (periplasm), encoded by ECD_RS15410.
- H+ [periplasm] + Xanthine [periplasm] => H+ [cytosol] + Xanthine [cytosol]. Xanthine transport in via proton symport (periplasm), encoded by ECD_RS18350 or ECD_RS14190.
- H+ [periplasm] + L-Xylulose [periplasm] => H+ [cytosol] + L-Xylulose [cytosol]. L-xylulose transport in via proton symport (periplasm), encoded by ECD_RS17925 and ECD_RS17930 and ECD_RS17935.
- H+ [periplasm] + D-Xylose [periplasm] => H+ [cytosol] + D-Xylose [cytosol]. D-xylose transport in via proton symport (periplasm), encoded by ECD_RS20535.
- ATP [cytosol] + H2O [cytosol] + D-Xylose [periplasm] => ADP [cytosol] + H+ [cytosol] + Phosphate [cytosol] + D-Xylose [cytosol]. D-xylose transport via ABC system (periplasm), encoded by ECD_RS17865 and XylG and ECD_RS17875.
- N-Acetyl-D-galactosamine [periplasm] + Phosphoenolpyruvate [cytosol] => N Acetyl D galactosamine 6 phosphate [cytosol] + Pyruvate [cytosol]. N-Acetyl-D-galactosamine transport via PEP:Pyr PTS  (periplasm), encoded by ECD_RS15610 and ECD_RS15615 and ECD_RS15620 and ECD_RS15625.
- D Arabinose [periplasm] + ATP [cytosol] + H2O [cytosol] => ADP [cytosol] + D Arabinose [cytosol] + H+ [cytosol] + Phosphate [cytosol]. D-arabinose transport via ABC system (periplasm), encoded by ECD_RS09825 and araG and araH.
- D Arabinose [periplasm] + H+ [periplasm] <=> D Arabinose [cytosol] + H+ [cytosol]. D-arabinose transport via proton symport (periplasm), encoded by ECD_RS14040.
- D Arabinose [periplasm] + H+ [periplasm] => D Arabinose [cytosol] + H+ [cytosol]. D-arabinose transport via proton symport (periplasm), encoded by ECD_RS07890.
- 2-Acyl-sn-glycero-3-phosphoethanolamine (n-C16:1) [periplasm] => 2-Acyl-sn-glycero-3-phosphoethanolamine (n-C16:1) [cytosol]. 2-Acyl-sn-glycero-3-phosphoethanolamine (n-C16:1) transporter via facilitated diffusion (periplasm), encoded by ECD_RS14010.
- ATP [cytosol] + H2O [cytosol] + Phosphatidylglycerol (dioctadecanoyl, n-C18:0) [cytosol] => ADP [cytosol] + H+ [cytosol] + Phosphatidylglycerol (dioctadecanoyl, n-C18:0) [periplasm] + Phosphate [cytosol]. Phosphatidylglycerol transport via ABC system (n-C18:0, periplasm), encoded by ECD_RS04875.
- ATP [cytosol] + H2O [cytosol] + Phosphatidylglycerol (dioctadec-11-enoyl, n-C18:1) [cytosol] => ADP [cytosol] + H+ [cytosol] + Phosphatidylglycerol (dioctadec-11-enoyl, n-C18:1) [periplasm] + Phosphate [cytosol]. Phosphatidylglycerol transport via ABC system (n-C18:1, periplasm), encoded by ECD_RS04875.
- ATP [cytosol] + H2O [cytosol] + Phosphatidylglycerophosphate (didodecanoyl, n-C12:0) [cytosol] => ADP [cytosol] + H+ [cytosol] + Phosphatidylglycerophosphate (didodecanoyl, n-C12:0) [periplasm] + Phosphate [cytosol]. Phosphatidylglycerophosphate transport via ABC system (n-C12:0, periplasm), encoded by ECD_RS04875.
- ATP [cytosol] + H2O [cytosol] + Phosphatidylglycerophosphate (ditetradecanoyl, n-C14:0) [cytosol] => ADP [cytosol] + H+ [cytosol] + Phosphatidylglycerophosphate (ditetradecanoyl, n-C14:0) [periplasm] + Phosphate [cytosol]. Phosphatidylglycerophosphate transport via ABC system (n-C14:0, periplasm), encoded by ECD_RS04875.
- ATP [cytosol] + H2O [cytosol] + Phosphatidylglycerophosphate (ditetradec-7-enoyl, n-C14:1) [cytosol] => ADP [cytosol] + H+ [cytosol] + Phosphatidylglycerophosphate (ditetradec-7-enoyl, n-C14:1) [periplasm] + Phosphate [cytosol]. Phosphatidylglycerophosphate transport via ABC system (n-C14:1, periplasm), encoded by ECD_RS04875.
- ATP [cytosol] + H2O [cytosol] + Phosphatidylglycerophosphate (dihexadecanoyl, n-C16:0) [cytosol] => ADP [cytosol] + H+ [cytosol] + Phosphatidylglycerophosphate (dihexadecanoyl, n-C16:0) [periplasm] + Phosphate [cytosol]. Phosphatidylglycerophosphate transport via ABC system (n-C16:0, periplasm), encoded by ECD_RS04875.
- ATP [cytosol] + H2O [cytosol] + Phosphatidylglycerophosphate (dihexadec-9-enoyl, n-C16:1) [cytosol] => ADP [cytosol] + H+ [cytosol] + Phosphatidylglycerophosphate (dihexadec-9-enoyl, n-C16:1) [periplasm] + Phosphate [cytosol]. Phosphatidylglycerophosphate transport via ABC system (n-C16:1, periplasm), encoded by ECD_RS04875.
- ATP [cytosol] + H2O [cytosol] + Phosphatidylglycerophosphate (dioctadecanoyl, n-C18:0) [cytosol] => ADP [cytosol] + H+ [cytosol] + Phosphatidylglycerophosphate (dioctadecanoyl, n-C18:0) [periplasm] + Phosphate [cytosol]. Phosphatidylglycerophosphate transport via ABC system (n-C18:0, periplasm), encoded by ECD_RS04875.
- ATP [cytosol] + H2O [cytosol] + Phosphatidylglycerophosphate (dioctadec-11-enoyl, n-C18:1) [cytosol] => ADP [cytosol] + H+ [cytosol] + Phosphatidylglycerophosphate (dioctadec-11-enoyl, n-C18:1) [periplasm] + Phosphate [cytosol]. Phosphatidylglycerophosphate transport via ABC system (n-C18:1, periplasm), encoded by ECD_RS04875.
- ATP [cytosol] + H2O [cytosol] + Phosphatidylethanolamine (didodecanoyl, n-C12:0) [cytosol] => ADP [cytosol] + H+ [cytosol] + Phosphatidylethanolamine (didodecanoyl, n-C12:0) [periplasm] + Phosphate [cytosol]. Phosphatidylethanolamine transport via ABC system (n-C12:0, periplasm), encoded by ECD_RS04875.
- ATP [cytosol] + H2O [cytosol] + Phosphatidylethanolamine (ditetradecanoyl, n-C14:0) [cytosol] => ADP [cytosol] + H+ [cytosol] + Phosphatidylethanolamine (ditetradecanoyl, n-C14:0) [periplasm] + Phosphate [cytosol]. Phosphatidylethanolamine transport via ABC system (n-C14:0, periplasm), encoded by ECD_RS04875.
- ATP [cytosol] + H2O [cytosol] + Phosphatidylethanolamine (ditetradec-7-enoyl, n-C14:1) [cytosol] => ADP [cytosol] + H+ [cytosol] + Phosphatidylethanolamine (ditetradec-7-enoyl, n-C14:1) [periplasm] + Phosphate [cytosol]. Phosphatidylethanolamine transport via ABC system (n-C14:1, periplasm), encoded by ECD_RS04875.
- ATP [cytosol] + H2O [cytosol] + Phosphatidylethanolamine (dihexadecanoyl, n-C16:0) [cytosol] => ADP [cytosol] + H+ [cytosol] + Phosphatidylethanolamine (dihexadecanoyl, n-C16:0) [periplasm] + Phosphate [cytosol]. Phosphatidylethanolamine transport via ABC system (n-C16:0, periplasm), encoded by ECD_RS04875.
- ATP [cytosol] + H2O [cytosol] + Phosphatidylethanolamine (dihexadec-9enoyl, n-C16:1) [cytosol] => ADP [cytosol] + H+ [cytosol] + Phosphatidylethanolamine (dihexadec-9enoyl, n-C16:1) [periplasm] + Phosphate [cytosol]. Phosphatidylethanolamine transport via ABC system (n-C16:1, periplasm), encoded by ECD_RS04875.
- ATP [cytosol] + H2O [cytosol] + Phosphatidylethanolamine (dioctadecanoyl, n-C18:0) [cytosol] => ADP [cytosol] + H+ [cytosol] + Phosphatidylethanolamine (dioctadecanoyl, n-C18:0) [periplasm] + Phosphate [cytosol]. Phosphatidylethanolamine transport via ABC system (n-C18:0, periplasm), encoded by ECD_RS04875.
- ATP [cytosol] + H2O [cytosol] + Phosphatidylethanolamine (dioctadec-11-enoyl, n-C18:1) [cytosol] => ADP [cytosol] + H+ [cytosol] + Phosphatidylethanolamine (dioctadec-11-enoyl, n-C18:1) [periplasm] + Phosphate [cytosol]. Phosphatidylethanolamine transport via ABC system (n-C18:1, periplasm), encoded by ECD_RS04875.
- L-Arabinose [periplasm] + ATP [cytosol] + H2O [cytosol] => ADP [cytosol] + L-Arabinose [cytosol] + H+ [cytosol] + Phosphate [cytosol]. L-arabinose transport via ABC system (periplasm) (EC 3.6.3.17), encoded by ECD_RS09825 and araG and araH.
- L-Arabinose [periplasm] + H+ [periplasm] <=> L-Arabinose [cytosol] + H+ [cytosol]. L-arabinose transport via proton symport (periplasm), encoded by ECD_RS14040.
- L-Arabinose [cytosol] + H+ [periplasm] => L-Arabinose [periplasm] + H+ [cytosol]. L-arabinose transport via proton antiport (periplasm), encoded by ECD_RS07890.
- Citrate [cytosol] + H+ [periplasm] => Citrate [periplasm] + H+ [cytosol]. Citrate transport out via proton antiport (periplasm), no gene assigned.
- Citrate [periplasm] + Succinate [cytosol] => Citrate [cytosol] + Succinate [periplasm]. Citrate transport via succinate antiport (periplasm), encoded by ECD_RS02935.
- 2 H+ [periplasm] + Succinate [periplasm] => 2 H+ [cytosol] + Succinate [cytosol]. Succinate transport via proton symport (2 H) (periplasm), encoded by ECD_RS17635.
- H+ [periplasm] + Succinate [cytosol] => H+ [cytosol] + Succinate [periplasm]. Succinate transport out via proton antiport (periplasm), no gene assigned.
- 3 H+ [periplasm] + Succinate [periplasm] => 3 H+ [cytosol] + Succinate [cytosol]. Succintate transport via proton symport (3 H) (periplasm), encoded by ECD_RS21025 or ECD_RS21110.
- L-Malate [periplasm] + Succinate [cytosol] => L-Malate [cytosol] + Succinate [periplasm]. Succinate:malate antiporter (periplasm), encoded by ECD_RS21110 or ECD_RS21025 or ECD_RS02985. Closed in the default model.
- H+ [periplasm] + L-Malate [cytosol] => H+ [cytosol] + L-Malate [periplasm]. L-malate transport out via proton antiport (periplasm), no gene assigned.
- 2 H+ [periplasm] + L-Malate [periplasm] => 2 H+ [cytosol] + L-Malate [cytosol]. Malate transport via proton symport (2 H) (periplasm), encoded by ECD_RS17635.
- 3 H+ [periplasm] + L-Malate [periplasm] => 3 H+ [cytosol] + L-Malate [cytosol]. Malate transport via proton symport (3 H) (periplasm), encoded by ECD_RS21025 or ECD_RS21110.
- Succinate [cytosol] + L-tartrate [periplasm] <=> Succinate [periplasm] + L-tartrate [cytosol]. Tartrate/succinate antiporter (periplasm), encoded by ECD_RS15275.
- Succinate [cytosol] + D-tartrate [periplasm] => Succinate [periplasm] + D-tartrate [cytosol]. Succinate:D-tartrate antiporter (periplasm), encoded by ECD_RS21025. Closed in the default model.
- L-Aspartate [periplasm] + Succinate [cytosol] => L-Aspartate [cytosol] + Succinate [periplasm]. Succinate:aspartate antiporter (periplasm), encoded by ECD_RS21110 or ECD_RS21025 or ECD_RS02985. Closed in the default model.
- Fumarate [periplasm] + Succinate [cytosol] => Fumarate [cytosol] + Succinate [periplasm]. Succinate:fumarate antiporter (periplasm), encoded by ECD_RS21025 or ECD_RS02985 or ECD_RS21110. Closed in the default model.
- 1,5-Diaminopentane [cytosol] + H+ [periplasm] + L-Lysine [periplasm] => 1,5-Diaminopentane [periplasm] + H+ [cytosol] + L-Lysine [cytosol]. Lysine/Cadaverine antiporter (periplasm), encoded by cadB.
- H+ [periplasm] + L-Lysine [cytosol] => H+ [cytosol] + L-Lysine [periplasm]. L-lysine transport out via proton antiport (cytoplasm to periplasm), encoded by ECD_RS14395.
- ATP [cytosol] + H2O [cytosol] + L-Lysine [periplasm] => ADP [cytosol] + H+ [cytosol] + L-Lysine [cytosol] + Phosphate [cytosol]. L-lysine transport via ABC system (periplasm) (EC 3.6.3.21), encoded by ECD_RS11590 and ECD_RS11575 and ECD_RS11570 and ECD_RS11580.
- H+ [periplasm] + L-Lysine [periplasm] => H+ [cytosol] + L-Lysine [cytosol]. L-lysine transport in via proton symport (periplasm), encoded by ECD_RS10820.
- ATP [cytosol] + L-Cysteine [periplasm] + H2O [cytosol] => ADP [cytosol] + L-Cysteine [cytosol] + H+ [cytosol] + Phosphate [cytosol]. L-cysteine uptake via ABC system (periplasm) (EC 3.6.3.21), no gene assigned.
- L-Cysteine [cytosol] => L-Cysteine [periplasm]. L-cysteine export via facilitated transport, encoded by ECD_RS12865 or ECD_RS07925.
- ATP [cytosol] + L-Cysteine [cytosol] + H2O [cytosol] => ADP [cytosol] + L-Cysteine [periplasm] + H+ [cytosol] + Phosphate [cytosol]. L-cysteine export via ABC system (cytoplasm to periplasm) (EC 3.6.3.21), encoded by ECD_RS04735 and ECD_RS04740.
- D-Carnitine [periplasm] + H+ [periplasm] <=> D-Carnitine [cytosol] + H+ [cytosol]. D-carnitine outward transport (H+ antiport), encoded by ECD_RS20955.
- D-Carnitine [cytosol] + L-Carnitine [periplasm] => D-Carnitine [periplasm] + L-Carnitine [cytosol]. L-carnitine/D-carnitine antiporter (periplasm), encoded by ECD_RS00230.
- ATP [cytosol] + D-Carnitine [periplasm] + H2O [cytosol] => ADP [cytosol] + D-Carnitine [cytosol] + H+ [cytosol] + Phosphate [cytosol]. D-carnitine transport via ABC system (periplasm), encoded by ECD_RS13195 and ECD_RS13200 and ECD_RS13205.
- Formate [periplasm] + H+ [periplasm] => Formate [cytosol] + H+ [cytosol]. Formate transport via proton symport (uptake only, periplasm), encoded by FocA or ECD_RS12390.
- Formate [cytosol] => Formate [periplasm]. Formate transport via diffusion (cytoplasm to periplasm), encoded by FocA or ECD_RS12390.
- ATP [cytosol] + Reduced glutathione [cytosol] + H2O [cytosol] => ADP [cytosol] + Reduced glutathione [periplasm] + H+ [cytosol] + Phosphate [cytosol]. Glutathione export via ABC system (cytoplasm to periplasm), encoded by ECD_RS04735 and ECD_RS04740.
- ATP [cytosol] + Reduced glutathione [periplasm] + H2O [cytosol] => ADP [cytosol] + Reduced glutathione [cytosol] + H+ [cytosol] + Phosphate [cytosol]. Reduced glutathione via ABC system (periplasm), encoded by ECD_RS04285 and ECD_RS04290 and ECD_RS04295 and ECD_RS04300.
- H+ [periplasm] + Indole [periplasm] <=> H+ [cytosol] + Indole [cytosol]. Indole transport via proton symport, reversible (periplasm), encoded by ECD_RS15760.
- H+ [cytosol] + Indole [cytosol] => H+ [periplasm] + Indole [periplasm]. Indole transport via proton symport, irreversible (periplasm), encoded by (ECD_RS16270 and ECD_RS16275) and ECD_RS15125.
- H+ [periplasm] + Lactose [cytosol] => H+ [cytosol] + Lactose [periplasm]. Lactose transport via proton aniport (periplasm), encoded by ECD_RS10890 or ECD_RS00375 or ECD_RS07890.
- H+ [periplasm] + Lactose [periplasm] <=> H+ [cytosol] + Lactose [cytosol]. Lactose transport via proton symport (periplasm), encoded by lacY.
- H+ [periplasm] + Melibiose [cytosol] => H+ [cytosol] + Melibiose [periplasm]. Melibiose transport in via antiport (periplasm), encoded by ECD_RS07890.
- H+ [periplasm] + Melibiose [periplasm] => H+ [cytosol] + Melibiose [cytosol]. Melibiose transport in via symport (periplasm), encoded by ECD_RS21010.
- ATP [cytosol] + H2O [cytosol] + Spermidine [periplasm] => ADP [cytosol] + H+ [cytosol] + Phosphate [cytosol] + Spermidine [cytosol]. Spermidine transport via ABC system (periplasm) (EC 3.6.3.31), encoded by (ECD_RS05980 and ECD_RS05975 and ECD_RS05970 and ECD_RS05965) or (ECD_RS07450 and ECD_RS07455 and ECD_RS07460 and ECD_RS07465).
- H+ [periplasm] + Spermidine [cytosol] => H+ [cytosol] + Spermidine [periplasm]. Spermidine transport out via proton antiport (periplasm), encoded by ECD_RS08235 and ECD_RS08240.
- ATP [cytosol] + H2O [cytosol] + L-Threonine [periplasm] => ADP [cytosol] + H+ [cytosol] + Phosphate [cytosol] + L-Threonine [cytosol]. L-threonine transport via ABC system (periplasm), encoded by livF and livG and ECD_RS17250 and ECD_RS17270 and livM.
- H+ [periplasm] + L-Threonine [periplasm] <=> H+ [cytosol] + L-Threonine [cytosol]. L-threonine reversible transport via proton symport (periplasm), encoded by ECD_RS15535.
- H+ [periplasm] + L-Threonine [cytosol] => H+ [cytosol] + L-Threonine [periplasm]. L-threonine efflux transport via proton antiport (periplasm), encoded by ECD_RS04205 or ECD_RS19365.
- Sodium [periplasm] + L-Threonine [periplasm] => Sodium [cytosol] + L-Threonine [cytosol]. L-threonine  via sodium symport (periplasm), encoded by ECD_RS15410.